Curated chemical-gene interactions, Comparative Toxicogenomics Database
Organism: Homo sapiens

The compound results in increased activity of protein:
- NR1I3 (PMID 28927721)

Compound: aclonifen (MeSH C106872)
